Candidate Homo sapiens genes, from OCR of the figure and alias matching: DAXX, JAK1, MTOR

Caption: Crosstalk relationships between signaling pathways. The TGF-β signaling pathway is activated by cytokines, growth factors, or mechanical stress, regulating various cellular processes such as proliferation, differentiation, migration, apoptosis, and ECM synthesis. The PI3K/AKT pathway is initiated by the binding of cytokines and growth factors to RTKs and is related to the formation of the epidermal barrier, collagen synthesis, and angiogenesis. The typical pathway of the NF-κB signaling pathway closely related to wounds is activated by stimuli such as cytokine receptors, TNFR, PRRs, TCR, and BCR, which improve the inflammatory microenvironment of wounds and regulate the immune system through their anti-inflammatory and antioxidant effects. The JAK/STAT signaling pathway is activated by the binding of cytokines and growth factors to their specific receptors, the phosphorylation of JAKs and STATs, and is involved in regulating inflammation, angiogenesis, cell proliferation and migration, and ECM formation. The four key pathways interact with each other and work together at various stages of wound healing
Paper: The Promoting Effect of Animal Bioactive Proteins and Peptide Components on Wound Healing: A Review. Xiaoyu Fan, et al. Int J Mol Sci. 2024 Dec;25(23). PMC11640812, F2
Pathway figure: Crosstalk relationships between signaling pathways
